Pathway: (R)-pantothenate biosynthesis
Organism: Moorella thermoacetica (strain ATCC 39073 / JCM 9320)

Class: Cofactor biosynthesis

Sub-pathway: (R)-pantoate from 3-methyl-2-oxobutanoate
Step 1 of 2: 3-methyl-2-oxobutanoate hydroxymethyltransferase, gene panB (Moth_0121), UniProt Q2RM79, EC 2.1.2.11
  (6R)-5,10-methylene-5,6,7,8-tetrahydrofolate + 3-methyl-2-oxobutanoate + H2O = 2-dehydropantoate + (6S)-5,6,7,8-tetrahydrofolate [RHEA:11824]
  Cofactors: Mg(2+)
  Location: Cytoplasm
  Function: Catalyzes the reversible reaction in which hydroxymethyl group from 5,10-methylenetetrahydrofolate is transferred onto alpha-ketoisovalerate to form ketopantoate.
  Evidence for the pathway: by sequence model

Sub-pathway: beta-alanine from L-aspartate
Step 1 of 1: Aspartate 1-decarboxylase, gene panD (Moth_0142), UniProt Q2RM59, EC 4.1.1.11
  L-aspartate + H(+) = beta-alanine + CO2 [RHEA:19497]
  Cofactors: pyruvate
  Location: Cytoplasm
  Function: Catalyzes the pyruvoyl-dependent decarboxylation of aspartate to produce beta-alanine.
  Evidence for the pathway: by sequence model

Sub-pathway: (R)-pantothenate from (R)-pantoate and beta-alanine
Step 1 of 1: Pantothenate synthetase, gene panC (Moth_0141), UniProt Q2RM60, EC 6.3.2.1
  (R)-pantoate + beta-alanine + ATP = (R)-pantothenate + AMP + diphosphate + H(+) [RHEA:10912]
  Location: Cytoplasm
  Function: Catalyzes the condensation of pantoate with beta-alanine in an ATP-dependent reaction via a pantoyl-adenylate intermediate.
  Evidence for the pathway: by sequence model
